Increase, Mitochondrial swelling
Key event 2072, AOP-Wiki

Level of organisation: Cellular
Upstream events: Decrease, Coupling of oxidative phosphorylation
Downstream events: Increase, Cell injury/death

Part of:
- Uncoupling of oxidative phosphorylation leading to growth inhibition via mitochondrial swelling (AOP 268, as key event)